Curated chemical-gene interactions, Comparative Toxicogenomics Database
Organism: Ovis aries

Interactions in context:
- the compound inhibits the reaction [Epinephrine promotes the reaction [SLC5A1 protein results in increased uptake of Glucose]] (PMID 12042442)

Compound: N-(2-(4-bromocinnamylamino)ethyl)-5-isoquinolinesulfonamide (MeSH C063509)
